Pathway: heme O biosynthesis
Organism: Bordetella bronchiseptica (strain ATCC BAA-588 / NCTC 13252 / RB50) (Alcaligenes bronchisepticus)

Class: Porphyrin-containing compound metabolism

Sub-pathway: heme O from protoheme
Step 1 of 1: Protoheme IX farnesyltransferase, gene ctaB (BB4822), UniProt Q7WE16, EC 2.5.1.141
  heme b + (2E,6E)-farnesyl diphosphate + H2O = Fe(II)-heme o + diphosphate [RHEA:28070]
  Location: Cell inner membrane; Multi-pass membrane protein
  Function: Converts heme B (protoheme IX) to heme O by substitution of the vinyl group on carbon 2 of heme B porphyrin ring with a hydroxyethyl farnesyl side group.
  Evidence for the pathway: by sequence model
